conserved hypothetical protein (PA0978)

Organism: Pseudomonas aeruginosa PAO1
Location: Unknown
General function: DNA integration
Specific function: nucleic acid binding

Gene Ontology
Function: nucleic acid binding
Process: DNA integration